Pathway figure: Overcoming the Immunosuppressive Tumor Microenvironment in Multiple Myeloma
Paper: Overcoming the Immunosuppressive Tumor Microenvironment in Multiple Myeloma. Fatih M. Uckun. Cancers (Basel). 2021 May;13(9):2018. PMC8122391, F3
Candidate Homo sapiens genes, from OCR of the figure and alias matching: SYK, STAT3, MDM2, BAD

Caption: SYK as a master regulator of apoptosis in MM TME. The receptor tyrosine kinase ROR2 is the receptor for WNT5A, a growth factor that is abundantly expressed in the TME of MM patients. WNT5A–ROR2 interactions within the TME promote the adhesion of MM cells to the bone marrow niche and activate the anti-apoptotic SYK-PI3K-AKT signaling pathway, which is critical for the survival of MM cells []. Multiple anti-apoptotic signaling molecules and pathways linked to NFκB, PI3-K/AKT, and STAT3 are regulated by SYK. See text for detailed discussion.
